Thermodynamics of the reactions of NADH dehydrogenase (EC 1.6.99.3), NIST TECRDB

2 NADH(aq) + O2(aq) = 2 NAD(aq) + 2 H2O(l)
  Poe M.; Gutfreund H.; Estabrook R.W.; Arch. Biochem. Biophys.; 122 204 (1967). Method: calorimetry. Buffer: citrate glycyl-glycine phosphate and (Tris + HCl).
  - T 298.15 K, pH 7, rating B